Automatic matches of the figure's words to Homo sapiens gene names (unchecked): TRADD, RIPK1, CASP8, FADD, RIPK3, MLKL, CASP1, GSDMD, CASP3, GSDME
Automatic matches of the figure's words to Mus musculus gene names (unchecked): Tradd, Ripk1, Casp8, Fadd, Ripk3, Mlkl, Casp1, Gsdmd, Fasl, Casp3, Gsdme

Caption: a) Necroptosis is activated through engagement of death receptors for TNFα, Fas-L, and TRAIL. At the membrane, TNFα receptor engagement triggers the assembly of Complex I. Within this complex, RIPK1 is regulated by ubiquitination and phosphorylation. When RIPK1 is deubiquitinated, it dissociates from Complex I and translocates to the cytosol. Additional factors are recruited to assemble Complex IIa or Complex IIb/ripoptosome. Complex IIa forms when cells are treated with cycloheximide or when NF-κB signaling is inhibited, promotes RIPK1-independent apoptosis when caspase-8 is active, and is inhibited by cFLIP. Complex IIb/ripoptosome forms when cIAP1/2 are deleted or inhibited. When caspase-8 is active, this complex promotes RIPK1-dependent apoptosis. Conversely, when caspase-8 is deleted or inhibited by cFLIP, this complex promotes necroptosis. Inactivation of caspase-8 allows for RIPK1 to associate with RIPK3 to form the necrosome, where autophosphorylation and transphosphorylation events activate RIPK1 and RIPK3. Activated RIPK3 binds to and phosphorylates MLKL, driving its oligomerization. Oligomerized MLKL forms pores in the plasma membrane, allowing for the release of inflammatory mediators. b) Receptor binding or intracellular recognition of PAMPs and DAMPs leads to activation of various inflammasomes, depending on the danger stimuli. Inflammasome activation leads to the cleavage of caspase-1, which can then cleave GSMD. Non-canonical inflammasome activation involves activation of caspases-4 and −5 (or the murine homolog caspase-11) which can cleave GSDMD. GSDMD oligomerizes and forms pores in the plasma membrane, allowing for the release of inflammatory mediators. Alternatively, death receptor engagement leads to the activation of the apoptosis pathway, leading to caspase-8 and caspase-3 activation. Caspase-3 can cleave GSDME, which oligomerizes and forms pores in the plasma membrane to allow for the release of inflammatory mediators. GSDMD and GSDME also form pores in the mitochondria, which can amplify the cell death pathway.
Paper: Fueling the fire: Inflammatory forms of cell death and implications for cancer immunotherapy. Sheera R. Rosenbaum, et al. Cancer Discov. ;11(2):266-281. PMC7858229, F1
Pathway figure: Major forms of inflammatory cell death
